Pathway figure: LPS signaling pathway in teleost macrophages
Paper: A Novel Lipopolysaccharide Recognition Mechanism Mediated by Internalization in Teleost Macrophages. Xin-Jiang Lu, et al. Front Immunol. 2018;9:2758. PMC6277787, Figure 12
Automatic matches of the figure's words to Homo sapiens gene names (unchecked): TLR2, NOD1, NOD2

Caption: LPS signaling pathway in teleost macrophages. In teleosts, SRB2a mediates LPS internalization for interaction with NOD1 and NOD2 to initiate NF-κB in macrophages. TLRs do not mediate LPS signals in the pro-inflammatory response of teleost macrophages.
